Reactions of EC class 3.4.22 outside named pathways (BKMS-react)

1. N-benzoyl-D-arginine-4-nitroanilide + H2O = N-benzoyl-D-arginine + 4-nitroaniline
   enzyme: bleomycin hydrolase (EC 3.4.22.40)
   note: natural substrates
   ids: KEGG R04113; MetaCyc 3.5.1.72-RXN; SABIO-RK 3838; BRENDA BR22710
2. glycyl-L-aspartic acid + H2O = glycine + L-aspartate
   enzyme: bleomycin hydrolase (EC 3.4.22.40)
   note: This reaction is needed because automated instantiation of this case fails for the generic version |FRAME: 3.4.13.18-RXN|.; natural substrates
   ids: MetaCyc RXN0-6987; BRENDA BS140339
3. protein + H2O = peptides
   enzyme: cathepsin B (EC 3.4.22.1); streptopain (EC 3.4.22.10); cathepsin L (EC 3.4.22.15); cathepsin H (EC 3.4.22.16); papain (EC 3.4.22.2); glycyl endopeptidase (EC 3.4.22.25); cathepsin S (EC 3.4.22.27); ficain (EC 3.4.22.3); Caricain (EC 3.4.22.30); Ananain (EC 3.4.22.31); Stem bromelain (EC 3.4.22.32); Fruit bromelain (EC 3.4.22.33); Legumain (EC 3.4.22.34); Histolysain (EC 3.4.22.35); gingipain R (EC 3.4.22.37); cathepsin K (EC 3.4.22.38); adenain (EC 3.4.22.39); cathepsin F (EC 3.4.22.41); cathepsin O (EC 3.4.22.42); cathepsin V (EC 3.4.22.43); nuclear-inclusion-a endopeptidase (EC 3.4.22.44); L-peptidase (EC 3.4.22.46); staphopain (EC 3.4.22.48); V-cath endopeptidase (EC 3.4.22.50); cruzipain (EC 3.4.22.51); calpain-1 (EC 3.4.22.52); chymopapain (EC 3.4.22.6); zingipain (EC 3.4.22.67); asclepain (EC 3.4.22.7); clostripain (EC 3.4.22.8)
   note: natural substrates, generic, protein
   ids: MetaCyc 3.4.21.10-RXN,3.4.21.100-RXN,3.4.21.102-RXN,3.4.21.106-RXN,3.4.21.107-RXN,3.4.21.108-RXN,3.4.21.112-RXN,3.4.21.117-RXN,3.4.21.118-RXN,3.4.21.12-RXN,3.4.21.19-RXN,3.4.21.20-RXN,3.4.21.25-RXN,3.4.21.26-RXN,3.4.21.34-RXN,3.4.21.35-RXN,3.4.21.36-RXN,3.4.21.37-RXN,3.4.21.39-RXN,3.4.21.48-RXN,3.4.21.49-RXN,3.4.21.50-RXN,3.4.21.57-RXN,3.4.21.59-RXN,3.4.21.61-RXN,3.4.21.62-RXN,3.4.21.63-RXN,3.4.21.64-RXN,3.4.21.65-RXN,3.4.21.66-RXN,3.4.21.67-RXN,3.4.21.70-RXN,3.4.21.71-RXN,3.4.21.76-RXN,3.4.21.78-RXN,3.4.21.79-RXN,3.4.21.80-RXN,3.4.21.81-RXN,3.4.21.82-RXN,3.4.21.87-RXN,3.4.21.90-RXN,3.4.21.91-RXN,3.4.21.93-RXN,3.4.21.94-RXN,3.4.21.96-RXN,3.4.21.97-RXN,3.4.21.99-RXN,3.4.22.1-RXN,3.4.22.10-RXN,3.4.22.15-RXN,3.4.22.16-RXN,3.4.22.17-RXN,3.4.22.2-RXN,3.4.22.27-RXN,3.4.22.3-RXN,3.4.22.30-RXN,3.4.22.31-RXN,3.4.22.32-RXN,3.4.22.33-RXN,3.4.22.34-RXN,3.4.22.35-RXN,3.4.22.37-RXN,3.4.22.38-RXN,3.4.22.39-RXN,3.4.22.41-RXN,3.4.22.42-RXN,3.4.22.43-RXN,3.4.22.44-RXN,3.4.22.46-RXN,3.4.22.50-RXN,3.4.22.51-RXN,3.4.22.6-RXN,3.4.22.67-RXN,3.4.22.7-RXN,3.4.22.8-RXN,3.4.23.1-RXN,3.4.23.12-RXN,3.4.23.16-RXN,3.4.23.18-RXN,3.4.23.19-RXN,3.4.23.2-RXN,3.4.23.20-RXN,3.4.23.21-RXN,3.4.23.22-RXN,3.4.23.23-RXN,3.4.23.24-RXN,3.4.23.25-RXN,3.4.23.26-RXN,3.4.23.27-RXN,3.4.23.28-RXN,3.4.23.29-RXN,3.4.23.3-RXN,3.4.23.30-RXN,3.4.23.31-RXN,3.4.23.32-RXN,3.4.23.34-RXN,3.4.23.40-RXN,3.4.23.41-RXN,3.4.23.42-RXN,3.4.23.44-RXN,3.4.23.5-RXN,3.4.24.1-RXN,3.4.24.11-RXN,3.4.24.12-RXN,3.4.24.15-RXN,3.4.24.17-RXN,3.4.24.18-RXN,3.4.24.20-RXN,3.4.24.21-RXN,3.4.24.22-RXN,3.4.24.23-RXN,3.4.24.24-RXN,3.4.24.25-RXN,3.4.24.27-RXN,3.4.24.28-RXN,3.4.24.29-RXN,3.4.24.30-RXN,3.4.24.31-RXN,3.4.24.33-RXN,3.4.24.34-RXN,3.4.24.35-RXN,3.4.24.36-RXN,3.4.24.37-RXN,3.4.24.38-RXN,3.4.24.39-RXN,3.4.24.40-RXN,3.4.24.41-RXN,3.4.24.42-RXN,3.4.24.43-RXN,3.4.24.44-RXN,3.4.24.45-RXN,3.4.24.46-RXN,3.4.24.47-RXN,3.4.24.48-RXN,3.4.24.49-RXN,3.4.24.50-RXN,3.4.24.51-RXN,3.4.24.52-RXN,3.4.24.53-RXN,3.4.24.54-RXN,3.4.24.55-RXN,3.4.24.6-RXN,3.4.24.60-RXN,3.4.24.61-RXN,3.4.24.62-RXN,3.4.24.63-RXN,3.4.24.65-RXN,3.4.24.66-RXN,3.4.24.67-RXN,3.4.24.69-RXN,3.4.24.72-RXN,3.4.24.73-RXN,3.4.24.74-RXN,3.4.24.76-RXN,3.4.24.77-RXN,3.4.24.83-RXN,3.4.25.1-RXN,RXN-11694,RXN-11699,RXN-12014,RXN-12015,RXN-12018,RXN0-3182,RXN0-3221,RXN0-5103,RXN0-5195; BRENDA BS365037
4. Met-Ala + H2O = Met + Ala
   enzyme: bleomycin hydrolase (EC 3.4.22.40)
   note: This reaction is needed because automated instantiation of this case fails for the generic version |FRAME: 3.4.13.18-RXN|.; natural substrates, generic
   ids: MetaCyc RXN0-6985; BRENDA BS37028
5. factor X + H2O = activated factor X
   enzyme: cancer procoagulant (EC 3.4.22.26)
   note: This enzyme from the venom of Russell's viper (|FRAME: TAX-8707|) specifically activates several components of the blood clotting system, including coagulation factor X, coagulation factor IX and protein C by cleavage of Arg-X bonds.  The enzyme comprises a heavy (59 kDa) and a heterogeneous light (18-21 kDa) chain. Contains |FRAME: CA+2| and |FRAME: ZN+2|. The heavy chain contains the zinc-binding endopeptidase domain and a disintegrin. In peptidase family M12 (astacin family).; natural substrates
   ids: MetaCyc 3.4.21.21-RXN,3.4.21.22-RXN,3.4.22.26-RXN,3.4.24.58-RXN; SABIO-RK 6645; BRENDA BS373189,BS74158
6. L-homocysteine-thiolactone + H2O = L-homocysteine
   enzyme: bleomycin hydrolase (EC 3.4.22.40)
   note: natural substrates
   ids: MetaCyc RXN-21218; SABIO-RK 12769; BRENDA BS417985
7. bleomycin A2 + H2O = deamido bleomycin A2 + NH3
   enzyme: bleomycin hydrolase (EC 3.4.22.40)
   note: natural substrates
   ids: MetaCyc RXN-21220; BRENDA BS448483
8. bleomycin B2 + H2O = deamido-bleomycin B2 + ammonium
   enzyme: bleomycin hydrolase (EC 3.4.22.40)
   note: natural substrates
   ids: MetaCyc RXN-21219; BRENDA BS448484
9. Dabcyl-KTSAVLQSGFRKME-EDANS + H2O = Dabcyl-KTSAVLQ + SGFRKME-EDANS
   enzyme: picornain 3C (EC 3.4.22.28); calicivirin (EC 3.4.22.66); SARS coronavirus main proteinase (EC 3.4.22.69)
   note: natural substrates
   ids: SABIO-RK 15673; BRENDA BS400802
10. S-Farnesyl protein + H2O <=> Protein C-terminal S-farnesyl-L-cysteine + Peptide
   enzyme:  (EC 3.4.22)
   note: natural substrates, protein
   ids: 
11. kiwellin + H2O = kissper + kith
   enzyme: actinidain (EC 3.4.22.14)
   note: natural substrates
   ids: MetaCyc 3.4.22.14-RXN
12. larger subunit of tyrosine aminotransferase + H2O = smaller subunit of tyrosine aminotransferase
   enzyme: cathepsin T (EC 3.4.22.24)
   note: natural substrates, protein
   ids: MetaCyc 3.4.22.24-RXN
13. peptide with an internal glycine + H2O = peptide with a C-terminal glycine + peptide
   enzyme: glycyl endopeptidase (EC 3.4.22.25)
   note: natural substrates, generic, protein
   ids: MetaCyc 3.4.22.25-RXN
14. poliovirus polyprotein + H2O = poliovirus polyprotein fragment
   enzyme: picornain 3C (EC 3.4.22.28)
   note: natural substrates, generic, polymer, protein
   ids: MetaCyc 3.4.22.28-RXN
15. picornavirus polyprotein + H2O = picornavirus polyprotein fragment
   enzyme: picornain 2A (EC 3.4.22.29)
   note: natural substrates, generic, polymer, protein
   ids: MetaCyc 3.4.22.29-RXN
16. pro-interleukin-1beta + H2O = mature pro-interleukin-1beta
   enzyme: caspase-1 (EC 3.4.22.36)
   note: natural substrates
   ids: MetaCyc 3.4.22.36-RXN
17. bleomycin + H2O = deamido-bleomycin + ammonium
   enzyme: bleomycin hydrolase (EC 3.4.22.40)
   note: natural substrates
   ids: MetaCyc 3.4.22.40-RXN
18. helper component proteinase + H2O = cleaved helper component proteinase + peptide
   enzyme: helper-component proteinase (EC 3.4.22.45)
   note: natural substrates, generic, protein
   ids: MetaCyc 3.4.22.45-RXN
19. peptide containing an internal L-lysine + H2O = [peptide] with a C-terminal L-lysine + peptide
   enzyme: gingipain K (EC 3.4.22.47)
   note: natural substrates, generic, protein
   ids: MetaCyc 3.4.22.47-RXN
20. calpain-1 substrate + H2O = peptide + H+
   enzyme: calpain-1 (EC 3.4.22.52)
   note: natural substrates, generic
   ids: MetaCyc 3.4.22.52-RXN
21. calpain-2 substrate + H2O = peptide + H+
   enzyme: calpain-2 (EC 3.4.22.53)
   note: natural substrates, generic
   ids: MetaCyc 3.4.22.53-RXN
22. calpain-3 substrate + H2O = peptide + H+
   enzyme: calpain-3 (EC 3.4.22.54)
   note: natural substrates, generic
   ids: MetaCyc 3.4.22.54-RXN
23. caspase-2 substrate + H2O = peptide + H+
   enzyme: caspase-2 (EC 3.4.22.55)
   note: natural substrates, generic
   ids: MetaCyc 3.4.22.55-RXN
24. caspase-3 substrate + H2O = peptide + H+
   enzyme: caspase-3 (EC 3.4.22.56)
   note: natural substrates, generic
   ids: MetaCyc 3.4.22.56-RXN
25. caspase-4 substrate + H2O = peptide + H+
   enzyme: caspase-4 (EC 3.4.22.57)
   note: natural substrates, generic
   ids: MetaCyc 3.4.22.57-RXN
26. caspase-5 substrate + H2O = peptide + H+
   enzyme: caspase-5 (EC 3.4.22.58)
   note: natural substrates, generic
   ids: MetaCyc 3.4.22.58-RXN
27. caspase-6 substrate + H2O = peptide with a C-terminal L-aspartate + peptide + H+
   enzyme: caspase-6 (EC 3.4.22.59)
   note: natural substrates, generic, protein
   ids: MetaCyc 3.4.22.59-RXN
28. caspase-7 substrate + H2O = peptide + peptide with a C-terminal L-aspartate + H+
   enzyme: caspase-7 (EC 3.4.22.60)
   note: natural substrates, generic, protein
   ids: MetaCyc 3.4.22.60-RXN
29. caspase-8 substrate + H2O = peptide with a C-terminal L-aspartate + peptide + H+
   enzyme: caspase-8 (EC 3.4.22.61)
   note: natural substrates, generic, protein
   ids: MetaCyc 3.4.22.61-RXN
30. caspase-9 substrate + H2O = peptide + H+
   enzyme: caspase-9 (EC 3.4.22.62)
   note: natural substrates, generic
   ids: MetaCyc 3.4.22.62-RXN
31. caspase-10 substrate + H2O = peptide + H+
   enzyme: caspase-10 (EC 3.4.22.63)
   note: natural substrates, generic
   ids: MetaCyc 3.4.22.63-RXN
32. peptidase 1 substrate + H2O = peptide + H+
   enzyme: peptidase 1 (mite) (EC 3.4.22.65)
   note: natural substrates, generic, protein
   ids: MetaCyc 3.4.22.65-RXN
33. H2O + Norovirus ORF1 protein = protein p48 + NTPase + protein p22 + 3C-like protease + RNA-directed RNA polymerase
   enzyme: calicivirin (EC 3.4.22.66)
   note: natural substrates, generic, polymer, nucleotide, protein
   ids: MetaCyc 3.4.22.66-RXN
34. H2O + small ubiquitin-like modifier (SUMO) propeptide = mature small ubiquitin-like modifier (SUMO) peptide
   enzyme: Ulp1 peptidase (EC 3.4.22.68)
   note: natural substrates, generic, protein
   ids: MetaCyc 3.4.22.68-RXN
35. H2O + protein with sequence TSAVLQSGFRK-NH2 = protein with-sequence TSAVLQ + protein with sequence SGFRK-NH2
   enzyme: SARS coronavirus main proteinase (EC 3.4.22.69)
   note: TSAVLQ-|-SGFRK-NH2 and SGVTFQ-|-GKFKK the two peptides corresponding to the two self-cleavage sites of the SARS 3C-like proteinase are the two most reactive peptide substrates. The enzyme exhibits a strong preference for substrates containing Gln at P1 position and Leu at P2 position.  SARS coronavirus main protease is the key enzyme in SARS coronavirus replicase polyprotein processing. In peptidase family C30.; natural substrates, protein
   ids: MetaCyc RXN-11138
36. H2O + protein with sequence SGVTFQGKFKK = protein with sequence SGVFTQ + protein with sequence GKFKK
   enzyme: SARS coronavirus main proteinase (EC 3.4.22.69)
   note: natural substrates, protein
   ids: MetaCyc RXN-11144
37. H2O + protein with LPXTG motif + pentaglycine cross-bridge of peptidoglycan = protein with LPXT carboxyl end attached to a pentaglycine cross-bridge of peptidoglycan + peptide with an N-terminal glycine
   enzyme: sortase A (EC 3.4.22.70)
   note: natural substrates, generic, protein
   ids: MetaCyc RXN-11146
38. H2O + protein with NPXTN motif + pentaglycine cross-bridge of peptidoglycan = protein with NPXT carboxyl end attached to a pentaglycine cross-bridge of peptidoglycan + peptide with an N-terminal L-asparagine
   enzyme: sortase B (EC 3.4.22.71)
   note: natural substrates, generic, protein
   ids: MetaCyc RXN-11148
39. H2O + RAD21 cohesin subunit = peptide
   enzyme: separase (EC 3.4.22.49)
   note: natural substrates, generic
   ids: MetaCyc RXN-11693
40. peptide with an internal Ile/Leu/Val-Phe-Gly-His-Asp motif + H2O = peptide with a C-terminal Ile/Leu/Val-Phe-Gly-His motif + peptide with an N-terminal L-aspartate
   enzyme: caspase-11 (EC 3.4.22.64)
   note: natural substrates, generic, protein
   ids: MetaCyc RXN-16316
41. protein with LAXTG motif + H2O + pentaglycine cross-bridge of peptidoglycan = protein with LAXT carboxyl end attached to a pentaglycine cross-bridge of peptidoglycan + peptide with an N-terminal glycine
   enzyme:  (EC 3.4.22.M1)
   note: natural substrates, generic, protein
   ids: MetaCyc RXN-21068
42. FTKLAGGKISFS + H2O = FTKLAG + GKISFS
   enzyme: papain-like proteinase 2 (EC 3.4.22.B50)
   note: natural substrates
   ids: BRENDA BS417951
43. VAKQGAGFKRTY + H2O = VAKQGA + GFKRTY
   enzyme: papain-like proteinase 2 (EC 3.4.22.B50)
   note: natural substrates
   ids: BRENDA BS418118
44. LEVD-7-amido-4-trifluoromethylcoumarin + H2O = LEVD + 7-amino-4-trifluoromethylcoumarin
   enzyme: caspase-4 (EC 3.4.22.57)
   note: natural substrates
   ids: BRENDA BS431053
45. Phe-Arg-primaquine + H2O = Phe-Arg + primaquine
   enzyme: cruzipain (EC 3.4.22.51)
   note: natural substrates
   ids: BRENDA BS418023
46. Phe-Ala-primaquine + H2O = Phe-Ala + primaquine
   enzyme: cruzipain (EC 3.4.22.51)
   note: natural substrates
   ids: BRENDA BS418022
47. Lys-Arg-primaquine + H2O = Lys-Arg + primaquine
   enzyme: cruzipain (EC 3.4.22.51)
   note: natural substrates
   ids: BRENDA BS417995
48. cyclin A + H2O = more
   enzyme: calpain-3 (EC 3.4.22.54)
   note: natural substrates, generic
   ids: BRENDA BS370640
49. interleukin-1 + H2O = interleukin-1beta
   enzyme: caspase-1 (EC 3.4.22.36)
   note: natural substrates
   ids: BRENDA BS410873
50. pro-interleukin-1beta + H2O = interleukin-1beta + interleukin-1beta propeptide
   enzyme: cathepsin L3 (EC 3.4.22.B62)
   note: natural substrates, generic
   ids: BRENDA BS448865
51. SUMO-1 precursor + H2O = SUMO-1 + His-Ser-Thr-Val
   enzyme: SENP1 peptidase (EC 3.4.22.B70); SENP2 peptidase (EC 3.4.22.B71); SENP5 peptidase (EC 3.4.22.B73); SENP6 peptidase (EC 3.4.22.B74); SENP7 peptidase (EC 3.4.22.B75)
   note: natural substrates, protein
   ids: BRENDA BS415762
52. SUMO-2 precursor + H2O = SUMO-2 + Val-Tyr
   enzyme: SENP1 peptidase (EC 3.4.22.B70); SENP2 peptidase (EC 3.4.22.B71); SENP6 peptidase (EC 3.4.22.B74); SENP7 peptidase (EC 3.4.22.B75)
   note: natural substrates, protein
   ids: BRENDA BS415763
53. pro-caspase-3 + H2O = caspase-3 + caspase-3 propeptide
   enzyme: caspase-9 (EC 3.4.22.62)
   note: natural substrates, generic
   ids: BRENDA BS431118
54. progelatinase A + H2O = gelatinase A + gelatinase A propeptide
   enzyme: Legumain (EC 3.4.22.34)
   note: natural substrates, generic, protein
   ids: BRENDA BS383326
55. SUMO-3 precursor + H2O = SUMO-3 + Val-Pro-Glu-Ser-Ser-Leu-Ala-Gly-His-Ser-Phe
   enzyme: SENP1 peptidase (EC 3.4.22.B70); SENP2 peptidase (EC 3.4.22.B71); SENP5 peptidase (EC 3.4.22.B73); SENP6 peptidase (EC 3.4.22.B74); SENP7 peptidase (EC 3.4.22.B75)
   note: natural substrates, protein
   ids: BRENDA BS415764
56. tyrosine aminotransferase + H2O = truncated tyrosine aminotransferase + peptide
   enzyme: cathepsin T (EC 3.4.22.24)
   note: natural substrates, generic
   ids: BRENDA BS380774
57. pro-interleukin-1beta + H2O = 17000 Da fragment + 28000 Da fragment
   enzyme: caspase-1 (EC 3.4.22.36)
   note: natural substrates, generic, protein
   ids: BRENDA BS370620
58. oxyhaemoglobin + H2O = methaemoglobin
   enzyme: gingipain R (EC 3.4.22.37)
   note: natural substrates
   ids: BRENDA BS394943
59. chromogranin A + H2O = catestatin
   enzyme: cathepsin L (EC 3.4.22.15)
   note: natural substrates
   ids: BRENDA BS417922
60. pro-caspase-9 + H2O = caspase-9
   enzyme: caspase-9 (EC 3.4.22.62)
   note: natural substrates
   ids: BRENDA BS402860
61. bovine albumin + H2O = peptides containing C-terminal Asn
   enzyme: Legumain (EC 3.4.22.34)
   note: natural substrates, generic, protein
   ids: BRENDA BS402521
62. pro-interleukin-18 + H2O = mature interleukin-18
   enzyme: caspase-1 (EC 3.4.22.36)
   note: natural substrates
   ids: BRENDA BS402866
63. pro-interleukin-1beta + H2O = mature interleukin-1beta
   enzyme: caspase-1 (EC 3.4.22.36)
   note: natural substrates
   ids: BRENDA BS402868
64. polySUMO-protein conjugate + H2O = SUMO + truncated polySUMO-protein conjugate + H2O
   enzyme: Ulp2 peptidase (EC 3.4.22.B67)
   note: natural substrates, generic, protein
   ids: BRENDA BS415725
65. polySUMO-protein conjugate + H2O = SUMO + SUMO-SUMO + SUMO-SUMO-SUMO + truncated polySUMO-protein conjugate
   enzyme: Ulp2 peptidase (EC 3.4.22.B67)
   note: natural substrates, generic, protein
   ids: BRENDA BS415724
66. casein + H2O = hydrolyzed casein
   enzyme: cathepsin B (EC 3.4.22.1); Stem bromelain (EC 3.4.22.32); Fruit bromelain (EC 3.4.22.33); calpain A (EC 3.4.22.B36)
   note: natural substrates, generic
   ids: BRENDA BS15305
67. Fibrinogen + H2O = Fragments of fibrinogen
   enzyme: cathepsin K (EC 3.4.22.38); gingipain K (EC 3.4.22.47)
   note: natural substrates
   ids: BRENDA BS16182
68. picornavirus polyprotein + H2O = hydrolyzed picornavirus polyprotein
   enzyme: picornain 3C (EC 3.4.22.28); picornain 2A (EC 3.4.22.29)
   note: natural substrates
   ids: BRENDA BS362827
69. poliovirus polyprotein + H2O = hydrolyzed poliovirus polyprotein
   enzyme: picornain 3C (EC 3.4.22.28)
   note: natural substrates
   ids: BRENDA BS362787
70. translation initiation factor eIF4G + H2O = more
   enzyme: L-peptidase (EC 3.4.22.46)
   note: natural substrates, generic
   ids: BRENDA BS95028
71. cohesin + H2O = cleaved cohesin
   enzyme: separase (EC 3.4.22.49)
   note: natural substrates
   ids: BRENDA BS370481
72. Rec8 + H2O = cleaved Rac8
   enzyme: separase (EC 3.4.22.49)
   note: natural substrates
   ids: BRENDA BS370484
73. Rad21 + H2O = cleaved Rad21
   enzyme: separase (EC 3.4.22.49)
   note: natural substrates
   ids: BRENDA BS370485
74. Scc1 + H2O = cleaved Scc1
   enzyme: separase (EC 3.4.22.49)
   note: natural substrates
   ids: BRENDA BS370482
75. Slk19 + H2O = cleaved Slk19
   enzyme: separase (EC 3.4.22.49)
   note: natural substrates
   ids: BRENDA BS370483
76. bradykinin + H2O = fragments of bradykinin
   enzyme: Fruit bromelain (EC 3.4.22.33); gingipain K (EC 3.4.22.47)
   note: natural substrates
   ids: BRENDA BS16113
77. casein + H2O = fragments of casein
   enzyme: gingipain K (EC 3.4.22.47)
   note: natural substrates, generic
   ids: BRENDA BS355582
78. cohesin + H2O = fragments of cohesin
   enzyme: separase (EC 3.4.22.49)
   note: natural substrates
   ids: BRENDA BS355593
79. Rad21 + H2O = fragments of Rad21
   enzyme: separase (EC 3.4.22.49)
   note: natural substrates
   ids: BRENDA BS355597
80. Scc1 + H2O = fragments of Scc1
   enzyme: separase (EC 3.4.22.49)
   note: natural substrates
   ids: BRENDA BS355594
81. interleukin 8 + H2O = fragments of interleukin 8
   enzyme: gingipain K (EC 3.4.22.47)
   note: natural substrates
   ids: BRENDA BS355591
82. monocyte chemotactic protein 1 + H2O = fragments of monocyte chemotactic protein 1
   enzyme: gingipain K (EC 3.4.22.47)
   note: natural substrates
   ids: BRENDA BS355592
83. peptide + H2O = peptide proteolytically cleaved into fragments or single amino acids
   enzyme: staphopain (EC 3.4.22.48)
   note: natural substrates, generic
   ids: BRENDA BS370549
84. p35 + H2O = 100000 Da fragment + 25000 Da fragment
   enzyme: caspase-1 (EC 3.4.22.36)
   note: natural substrates, generic, protein
   ids: BRENDA BS370622
85. Southampton viral polyprotein precursor p113 + H2O = p48 N-terminal + p41 helicase + 22000 Da 3A-like protein + 16000 Da Vpg + 19000 Da 3C-like viral protease + 57000 Da 3D polymerase
   enzyme: calicivirin (EC 3.4.22.66)
   note: natural substrates
   ids: BRENDA BS361952
86. precursor of basic vacuolar chitinase + H2O = active basic vacuolar chitinase
   enzyme: Legumain (EC 3.4.22.34)
   note: natural substrates
   ids: BRENDA BS366824
87. papain-like cysteine proteinase precursors + H2O = activated papin-like cysteine proteinases
   enzyme: Legumain (EC 3.4.22.34)
   note: natural substrates
   ids: BRENDA BS366825
88. Ii protein + H2O = Ii fragments
   enzyme: cathepsin S (EC 3.4.22.27)
   note: natural substrates, protein
   ids: BRENDA BS383206
89. laminin-5 + H2O = laminin-5 gamma-2 fragments
   enzyme: cathepsin S (EC 3.4.22.27)
   note: natural substrates, protein
   ids: BRENDA BS383231
90. TRAF2-ubiquitin + H2O = TRAF2 + ubiquitin
   enzyme: YopJ protease (EC 3.4.22.B19)
   note: natural substrates
   ids: BRENDA BS399039
91. TRAF3-ubiquitin + H2O = TRAF3 + ubiquitin
   enzyme: YopJ protease (EC 3.4.22.B19)
   note: natural substrates
   ids: BRENDA BS399040
92. TRAF6-ubiquitin + H2O = TRAF6 + ubiquitin
   enzyme: YopJ protease (EC 3.4.22.B19)
   note: natural substrates
   ids: BRENDA BS399041
93. bovine haemoglobin + H2O = peptides containing C-terminal Asn
   enzyme: Legumain (EC 3.4.22.34)
   note: natural substrates, generic, protein
   ids: BRENDA BS402522
94. cellular eukaryotic translation initiation factor eIF4GI + H2O = peptides
   enzyme: picornain 2A (EC 3.4.22.29)
   note: natural substrates, generic
   ids: BRENDA BS402533
95. cellular eukaryotic translation initiation factor eIF4GII + H2O = peptides
   enzyme: picornain 2A (EC 3.4.22.29)
   note: natural substrates, generic
   ids: BRENDA BS402534
96. Bid protein + H2O = cleaved Bid protein
   enzyme: caspase-8 (EC 3.4.22.61)
   note: natural substrates
   ids: BRENDA BS402516
97. eIF4G + H2O = fragments of eIF4G
   enzyme: picornain 2A (EC 3.4.22.29)
   note: natural substrates, protein
   ids: BRENDA BS402616
98. eIF4GI + H2O = fragments of eIF4GI
   enzyme: picornain 2A (EC 3.4.22.29)
   note: natural substrates, protein
   ids: BRENDA BS402617
99. elastin + H2O = elastin fragments
   enzyme: cathepsin S (EC 3.4.22.27)
   note: natural substrates, protein
   ids: BRENDA BS402619
100. gliadin + H2O = fragments of gliadin
   enzyme: Caricain (EC 3.4.22.30)
   note: natural substrates, protein
   ids: BRENDA BS402661
101. huntingtin + H2O = huntingtin peptide fragments
   enzyme: caspase-6 (EC 3.4.22.59)
   note: natural substrates, generic, protein
   ids: BRENDA BS402691
102. kiwellin + H2O = KiTH + kissper
   enzyme: actinidain (EC 3.4.22.14)
   note: natural substrates
   ids: BRENDA BS402718
103. poly(A) binding protein + H2O = fragments of poly(A) binding protein
   enzyme: picornain 3C (EC 3.4.22.28); picornain 2A (EC 3.4.22.29)
   note: natural substrates, generic, protein
   ids: BRENDA BS402847
104. poly(A)-binding protein + H2O = fragments of poly(A)-binding protein
   enzyme: picornain 3C (EC 3.4.22.28)
   note: natural substrates, generic, protein
   ids: BRENDA BS402848
105. poly-ADPribose polymerase 1 + H2O = poly-ADPribose polymerase 1 peptide fragments
   enzyme: caspase-7 (EC 3.4.22.60)
   note: natural substrates, generic, protein
   ids: BRENDA BS402849
106. prion protein 94-233 + H2O = prion protein 135-233 + prion protein 117-233 + prion protein 114-233
   enzyme: cathepsin S (EC 3.4.22.27)
   note: natural substrates
   ids: BRENDA BS402857
107. pro-caspase-3 + H2O = active caspase-3 + caspase-3 propeptide
   enzyme: caspase-9 (EC 3.4.22.62)
   note: natural substrates, generic
   ids: BRENDA BS431117
108. Ras-GTPase activating protein SH3 domain-binding protein 1 + H2O = fragments of Ras-GTPase activating protein SH3 domain-binding protein 1
   enzyme: picornain 3C (EC 3.4.22.28)
   note: natural substrates
   ids: BRENDA BS402903
109. Rec8 + H2O = fragments of Rec8
   enzyme: separase (EC 3.4.22.49)
   note: natural substrates
   ids: BRENDA BS410983
110. IkappaBalpha-ubiquitin + H2O = IkappaBalpha + ubiquitin
   enzyme: YopJ protease (EC 3.4.22.B19)
   note: natural substrates
   ids: BRENDA BS410861
111. norovirus polyprotein + H2O = hydrolyzed norovirus polyprotein
   enzyme: calicivirin (EC 3.4.22.66)
   note: natural substrates, generic, protein
   ids: BRENDA BS410923
112. (SUMO-1)-androgen receptor conjugate + H2O = SUMO-1 + androgen receptor conjugate
   enzyme: SENP1 peptidase (EC 3.4.22.B70)
   note: natural substrates, protein
   ids: BRENDA BS415508
113. (SUMO-1)-histone deacetylase 1 conjugate + H2O = SUMO-1 + histone deacetylase 1
   enzyme: SENP1 peptidase (EC 3.4.22.B70)
   note: natural substrates
   ids: BRENDA BS415509
114. (SUMO-1)-homeodomain-interacting protein kinase 2 conjugate + H2O = SUMO-1 + homeodomain-interacting protein kinase 2 conjugate
   enzyme: SENP1 peptidase (EC 3.4.22.B70)
   note: natural substrates
   ids: BRENDA BS415510
115. (SUMO-1)-K2P1 potassium channel + H2O = SUMO-1 + K2P1 potassium channel
   enzyme: SENP1 peptidase (EC 3.4.22.B70)
   note: natural substrates
   ids: BRENDA BS415511
116. (SUMO-1)-Mdm2 conjugate + H2O = SUMO + Mdm2
   enzyme: SENP2 peptidase (EC 3.4.22.B71)
   note: natural substrates
   ids: BRENDA BS415512
117. (SUMO-1)-mitochondrial fission GTPase DRP1 congugate + H2O = SUMO-1 + mitochondrial fission GTPase DRP1
   enzyme: SENP5 peptidase (EC 3.4.22.B73)
   note: natural substrates
   ids: BRENDA BS415513
118. (SUMO-2)-nucleophosmin 1 conjugate + H2O = SUMO-2 + nucleophosmin 1
   enzyme: SENP3 peptidase (EC 3.4.22.B72)
   note: natural substrates
   ids: BRENDA BS415514
119. (SUMO-2)-p300 protein + H2O = (SUMO-2) + p300 protein
   enzyme: SENP3 peptidase (EC 3.4.22.B72)
   note: natural substrates
   ids: BRENDA BS415515
120. (SUMO-2/3)-promyelocytic leukemia protein + H2O = SUMO-2/3 + promyelocytic leukemia protein
   enzyme: SENP3 peptidase (EC 3.4.22.B72)
   note: natural substrates, generic, protein
   ids: BRENDA BS415516
121. (SUMO2)-Borealin protein + H2O = SUMO2 + Borealin protein
   enzyme: SENP3 peptidase (EC 3.4.22.B72)
   note: natural substrates
   ids: BRENDA BS415517
122. Smt3-precursor + H2O = SMT3 + peptide
   enzyme: Ulp2 peptidase (EC 3.4.22.B67)
   note: natural substrates, generic
   ids: BRENDA BS415755
123. SUMO-C/EBPbeta + H2O = SUMO + C/EBPbeta
   enzyme: SENP2 peptidase (EC 3.4.22.B71)
   note: natural substrates, protein
   ids: BRENDA BS415765
124. SUMO-Elk-1 conjugate + H2O = SUMO + Elk-1
   enzyme: SENP1 peptidase (EC 3.4.22.B70)
   note: natural substrates, protein
   ids: BRENDA BS415766
125. SUMO-GATA 1 conjugate + H2O = SUMO + GATA1
   enzyme: SENP1 peptidase (EC 3.4.22.B70)
   note: natural substrates, generic, protein
   ids: BRENDA BS415767
126. SUMO-hypoxia-inducible factor 1 conjugate + H2O = SUMO + hypoxia-inducible factor 1
   enzyme: SENP1 peptidase (EC 3.4.22.B70)
   note: natural substrates, protein
   ids: BRENDA BS415768
127. SUMO-Mdm2 conjugate + H2O = SUMO + Mdm2
   enzyme: SENP2 peptidase (EC 3.4.22.B71)
   note: natural substrates, protein
   ids: BRENDA BS415770
128. SUMO-modified promyelocytic leukemia protein + H2O = SUMO + promyelocytic leukemia protein
   enzyme: SENP6 peptidase (EC 3.4.22.B74)
   note: natural substrates, generic, protein
   ids: BRENDA BS415771
129. SUMO-Pc2/CBX4 conjugate + H2O = SUMO + Pc2/CBX4
   enzyme: SENP2 peptidase (EC 3.4.22.B71)
   note: natural substrates, protein
   ids: BRENDA BS415772
130. SUMO-STAT3 protein conjugate + H2O = SUMO + STAT3 protein
   enzyme: SENP1 peptidase (EC 3.4.22.B70)
   note: natural substrates
   ids: BRENDA BS415773
131. Mdm2 + H2O = processed Mdm2 + p60
   enzyme: caspase-2 (EC 3.4.22.55)
   note: natural substrates
   ids: BRENDA BS418001
132. small ubiquitin-related modifier-CENP-I + H2O = small ubiquitin-related modifier-protein + CENP-I
   enzyme: Ulp1 peptidase (EC 3.4.22.68)
   note: natural substrates
   ids: BRENDA BS418079
133. small ubiquitin-related modifier-Mdm2 + H2O = small ubiquitin-related modifier-protein + Mdm2
   enzyme: Ulp1 peptidase (EC 3.4.22.68)
   note: natural substrates
   ids: BRENDA BS418080
134. Z-Gly-Pro-Leu-Gly-Pro + H2O = Z-Gly-Pro + L-Leu + Gly + L-Pro
   enzyme: cathepsin L2 (EC 3.4.22.B60); cathepsin L3 (EC 3.4.22.B62)
   note: natural substrates
   ids: BRENDA BS418123
135. pro-interleukin-18 + H2O = interleukin-18 propeptide
   enzyme: caspase-1 (EC 3.4.22.36)
   note: natural substrates, generic
   ids: BRENDA BS431130
136. pro-interleukin-1beta + H2O = interleukin-1beta propeptide
   enzyme: caspase-1 (EC 3.4.22.36)
   note: natural substrates, generic
   ids: BRENDA BS431131
137. pro-Der p 3 + H2O = Der p 3 + Der p 3 propeptide
   enzyme: peptidase 1 (mite) (EC 3.4.22.65)
   note: natural substrates, generic
   ids: BRENDA BS431121
138. pro-Der p 6 + H2O = Der p 6 + Der p 6 propeptide
   enzyme: peptidase 1 (mite) (EC 3.4.22.65)
   note: natural substrates, generic
   ids: BRENDA BS431122
139. pro-Der p 9 + H2O = Der p 9 + Der p 9 propeptide
   enzyme: peptidase 1 (mite) (EC 3.4.22.65)
   note: natural substrates, generic
   ids: BRENDA BS431123
140. pro-interleukin-37 + H2O = interleukin-37 propeptide
   enzyme: caspase-1 (EC 3.4.22.36)
   note: natural substrates, generic
   ids: BRENDA BS431132
141. SUMO1-HP1 + H2O = HP1 + SUMO1
   enzyme: SENP7 peptidase (EC 3.4.22.B75)
   note: natural substrates
   ids: BRENDA BS431202
142. SUMO2/3ylated HP1alpha + H2O = HP1alpha + SUMO3 + SUMO2
   enzyme: SENP7 peptidase (EC 3.4.22.B75)
   note: natural substrates
   ids: BRENDA BS431204
143. SUMOylated c-Myc + H2O = deSUMOylated c-Myc + SUMO
   enzyme: SENP7 peptidase (EC 3.4.22.B75)
   note: natural substrates
   ids: BRENDA BS431207
144. SUMOylated dynamin related protein + H2O = dynamin related protein + SUMO
   enzyme: SENP5 peptidase (EC 3.4.22.B73)
   note: natural substrates
   ids: BRENDA BS431208
145. SUMOylated FOXC2 + H2O = FOXC2 + SUMO
   enzyme: SENP3 peptidase (EC 3.4.22.B72)
   note: natural substrates
   ids: BRENDA BS431209
146. SUMOylated GTPase Drp1 + H2O = GTPase Drp1 + SUMO
   enzyme: SENP3 peptidase (EC 3.4.22.B72)
   note: natural substrates
   ids: BRENDA BS431210
147. SUMOylated HP1alpha + H2O = HP1alpha + SUMO
   enzyme: SENP7 peptidase (EC 3.4.22.B75)
   note: natural substrates
   ids: BRENDA BS431211
148. SUMOylated KRAB-associated protein 1 + H2O = KRAB-associated protein 1 + SUMO 2 + SUMO3
   enzyme: SENP7 peptidase (EC 3.4.22.B75)
   note: natural substrates
   ids: BRENDA BS431212
149. SUMOylated myocyte-specific enhancer factor-2A + H2O = deSUMOylated myocyte-specific enhancer factor-2A + SUMO
   enzyme: SENP2 peptidase (EC 3.4.22.B71)
   note: natural substrates
   ids: BRENDA BS431213
150. SUMOylated RbBP5 + H2O = RbBP5 + SUMO
   enzyme: SENP3 peptidase (EC 3.4.22.B72)
   note: natural substrates
   ids: BRENDA BS431214
151. ubiquitinated RIG-I + H2O = deubiquitinated RIG-I + ubiquitin
   enzyme: papain-like proteinase 2 (EC 3.4.22.B50)
   note: natural substrates
   ids: BRENDA BS431230
152. ubiquitinated STING + H2O = deubiquitinated STING + ubiquitin
   enzyme: papain-like proteinase 2 (EC 3.4.22.B50)
   note: natural substrates
   ids: BRENDA BS431231
153. foot-and-mouth disease virus capsid precursor (P1-2A) + H2O = foot-and-mouth disease virus protein VP0 + foot-and-mouth disease virus protein VP3 + foot-and-mouth disease virus protein VP1 + foot-and-mouth disease virus protein 2A
   enzyme: picornain 3C (EC 3.4.22.28)
   note: natural substrates
   ids: BRENDA BS448590
154. gasdermin D + H2O = gasdermin fragment p30 + gasdermin fragment p20
   enzyme: caspase-11 (EC 3.4.22.64)
   note: natural substrates
   ids: BRENDA BS448598
155. Grb2-associated binding protein 2 + H2O = GAB2-N1-237 + GAB2-C238-676
   enzyme: picornain 2A (EC 3.4.22.29)
   note: natural substrates
   ids: BRENDA BS448662
156. HRV 3Cpro precursor 3CD + H2O = 3Cpro + 3Dpro
   enzyme: picornain 2A (EC 3.4.22.29)
   note: natural substrates
   ids: BRENDA BS448678
157. nisin-(leader peptide) + H2O = nisin + leader peptide
   enzyme: L-peptidase (EC 3.4.22.46)
   note: natural substrates, generic
   ids: BRENDA BS448815
158. Z-Gly-Pro-Gly-Gly-Pro-Ala + H2O = Z-Gly-Pro + Gly-Gly + L-Pro-L-Ala
   enzyme: cathepsin L2 (EC 3.4.22.B60)
   note: natural substrates
   ids: BRENDA BS418122
159. chitosan + H2O = low-molecular mass chitosan + chito-oligomeric-monomeric mixture
   enzyme: papain (EC 3.4.22.2)
   note: natural substrates, generic, polymer
   ids: BRENDA BS383098
160. SUMO1ylated protein + H2O = SUMO1 + protein
   enzyme: SENP1 peptidase (EC 3.4.22.B70)
   note: natural substrates, protein
   ids: BRENDA BS431203
161. SUMO3ylated protein + H2O = SUMO3 + protein
   enzyme: SENP1 peptidase (EC 3.4.22.B70)
   note: natural substrates, protein
   ids: BRENDA BS431206
162. SUMO2ylated protein + H2O = SUMO2 + protein
   enzyme: SENP1 peptidase (EC 3.4.22.B70)
   note: natural substrates, protein
   ids: BRENDA BS431205
163. small ubiquitin-related modifier-protein + H2O = small ubiquitin-related modifier-protein + protein
   enzyme: Ulp1 peptidase (EC 3.4.22.68); SENP1 peptidase (EC 3.4.22.B70)
   note: natural substrates, protein
   ids: BRENDA BS418081
164. Smt3-modified protein conjugate + H2O = Smt3 + protein
   enzyme: Ulp2 peptidase (EC 3.4.22.B67)
   note: natural substrates, protein
   ids: BRENDA BS415754
165. protein + H2O = protein proteolytically cleaved into peptide fragments
   enzyme: staphopain (EC 3.4.22.48)
   note: natural substrates, generic, protein
   ids: BRENDA BS370548
166. Z-Leu-Leu-Glu-NH-4-nitroanilide + H2O = Z-Leu-Leu-Glu + 4-nitroaniline
   enzyme: bleomycin hydrolase (EC 3.4.22.40)
   note: natural substrates
   ids: BRENDA BS383413
167. TSAVLQSGFRK-NH2 + H2O = TSAVLQ + SGFRK-NH2
   enzyme: SARS coronavirus main proteinase (EC 3.4.22.69)
   note: natural substrates
   ids: BRENDA BR48249
168. Thr-Gly-Leu-Phe-Gln-Gly-Pro + H2O = Thr-Gly-Leu-Phe-Gln + Gly-Pro
   enzyme: picornain 3C (EC 3.4.22.28)
   note: natural substrates
   ids: BRENDA BS402946
169. 4-cyanobenzaldehyde + cyclohexanone = 4-[hydroxy(2-oxocyclohexyl)methyl]benzonitrile
   enzyme: chymopapain (EC 3.4.22.6)
   note: natural substrates
   ids: BRENDA BS432616